L-leucine biosynthesis in Pseudomonas aeruginosa (strain LESB58)

Class: Amino-acid biosynthesis

Sub-pathway: L-leucine from 3-methyl-2-oxobutanoate
Step 2 of 4: 3-isopropylmalate dehydratase large subunit, gene leuC (PLES_19381), UniProt B7VBP9, EC 4.2.1.33
  (2R,3S)-3-isopropylmalate = (2S)-2-isopropylmalate [RHEA:32287]
  Cofactors: [4Fe-4S] cluster
  Function: Catalyzes the isomerization between 2-isopropylmalate and 3-isopropylmalate, via the formation of 2-isopropylmaleate.
  Evidence for the pathway: by sequence model
Step 2 of 4: 3-isopropylmalate dehydratase small subunit, gene leuD (PLES_19391), UniProt B7VBQ0, EC 4.2.1.33
  (2R,3S)-3-isopropylmalate = (2S)-2-isopropylmalate [RHEA:32287]
  Evidence for the pathway: by sequence model
